Enzyme: leucyl endopeptidase
EC 3.4.21.57
Class: Hydrolases > Acting on peptide bonds (peptidases) > Serine endopeptidases
Also called: plant Leu-proteinase; leucine-specific serine proteinase; leucine endopeptidase; spinach serine proteinase (leucine specific); spinach leucine-specific serine proteinase; Leu-proteinase

[Reaction]
Hydrolysis of proteins. Preferential cleavage: Leu! in small molecule substrates

[Comment]
From leaves of the spinach plant (Spinacia oleracea)

[History]
EC 3.4.21.57 created 1989

[References]
Aducci P et al. Purification and Characterization of Leu-Proteinase, the Leucine Specific Serine Proteinase from Spinach (Spinacia oleracea L.) Leaves. Plant Physiol 81:812-816 (1986) PMID:16664908
Aducci P et al. Esterolytic Properties of Leucine-Proteinase, the Leucine-Specific Serine Proteinase from Spinach (Spinacia oleracea L.) Leaves : A Steady-State and Pre-Steady-State Study. Plant Physiol 82:591-593 (1986) PMID:16665073
